Organism: Homo sapiens
Source: CORUM
Cell line: in vitro (Drosophila S2 cells)
Purification: molecular sieving
Reference: PMID 14580208

Subunits (3):
- IL19 (interleukin 19): Interleukin-19
- IL20RA (interleukin 20 receptor subunit alpha): Interleukin-20 receptor subunit alpha
- IL20RB (interleukin 20 receptor subunit beta): Interleukin-20 receptor subunit beta

Complex: IL-19 receptor-IL-19 complex
Synonyms: IL-20Ralpha/beta receptor-IL-19 complex; Interleukin-20Ralpha/beta receptor-interleukin-19 complex; IL19-IL20Ralpha/beta complex; IL19-IL20R1-IL20R2 complex; IL19-IL20RA-IL20RB complex
Functions: immune response; cytokine-mediated signaling pathway; response to cytokine
